Glycolysis in Beutenbergia cavernae (strain ATCC BAA-8 / DSM 12333 / CCUG 43141 / JCM 11478 / NBRC 16432 / NCIMB 13614 / HKI 0122)

Class: Carbohydrate degradation

Sub-pathway: pyruvate from D-glyceraldehyde 3-phosphate
Step 2 of 5: Phosphoglycerate kinase, gene pgk (Bcav_2170), UniProt C5BV35, EC 2.7.2.3
  (2R)-3-phosphoglycerate + ATP = (2R)-3-phospho-glyceroyl phosphate + ADP [RHEA:14801]
  Location: Cytoplasm
  Evidence for the pathway: by sequence model
Step 4 of 5: Enolase, gene eno (Bcav_1018), UniProt C5C093, EC 4.2.1.11
  (2R)-2-phosphoglycerate = phosphoenolpyruvate + H2O [RHEA:10164]
  Cofactors: Mg(2+)
  Location: Cytoplasm. Secreted. Cell surface
  Function: Catalyzes the reversible conversion of 2-phosphoglycerate (2-PG) into phosphoenolpyruvate (PEP). It is essential for the degradation of carbohydrates via glycolysis.
  Evidence for the pathway: by sequence model
